Ferredoxin-1, chloroplastic (SEND33, UniProt Q43517)

Organism: Solanum lycopersicum

Function:
Ferredoxins are iron-sulfur proteins that transfer electrons in a wide variety of metabolic reactions.

Reactions it takes part in:
Electron + Ferredoxin-1, chloroplastic => Ferredoxin-1, chloroplastic
Ferredoxin-1, chloroplastic + NADP => Hydrogen Ion + NADPH + Ferredoxin-1, chloroplastic; catalysed by Ferredoxin--NADP reductase